MEN1 (menin 1)
Homo sapiens, OmniPath curated transcription factor targets

Targets, with the resources that list them (11):
- GATA3 (GATA binding protein 3): TRRUST; PMID 20484083
- RAD51 (RAD51 recombinase): TRRUST; PMID 23648481
- CDKN2C (cyclin dependent kinase inhibitor 2C): TRRUST; PMID 10523037
- PRL (prolactin): TRRUST; PMID 17024155
- CDKN1B (cyclin dependent kinase inhibitor 1B): TRRUST; PMID 10523037
- RAD51AP1 (RAD51 associated protein 1): TRRUST; PMID 23648481
- CASP8 (caspase 8): TRRUST; PMID 17766243
- BRCA1 (BRCA1 DNA repair associated): TRRUST; PMID 23648481
- JUND (JunD proto-oncogene, AP-1 transcription factor subunit): TRRUST; PMID 22327296
- TERT (telomerase reverse transcriptase): TRRUST; PMID 18754863
- GAST (gastrin): TRRUST; PMID 21852362
